EYA1-SIX1 complex
Homo sapiens, CORUM

Eya-Six may form a complex to regulate nephron progenitor cell development before metanephric specification and are critical mesenchymal factors for inducing nephric duct development (PMID:25903664)

Functions: regulation of neuron differentiation; nephron development
Disease: OMIM:602588 Branchiootic syndrome 1 (PMID:11734542)
Cell line: HEK293 cells
Purification: coimmunoprecipitation
Reference: PMID 11734542

Subunits (2):
- EYA1 (EYA transcriptional coactivator and phosphatase 1): Eyes absent homolog 1
- SIX1 (SIX homeobox 1): Homeobox protein SIX1
